DPB2 (SGD:S000006379)
GO-CAM causal activity model. Organism: Saccharomyces cerevisiae S288C.

Annotated activities:
- DPB2 acts in DNA-templated DNA replication maintenance of fidelity [PMID 18245343]
- DPB2 acts in DNA-templated DNA replication [PMID 12882968]
- DPB2 acts in error-prone translesion synthesis [PMID 19776424]
Other statements:
- DPB2 (contributes to DNA polymerase processivity factor activity) [PMID 16369485]
- DPB2 (contributes to DNA-directed DNA polymerase activity) [PMID 12882968]
- DPB2 (contributes to double-stranded DNA binding) [PMID 16916794]
- DPB2 (contributes to single-stranded DNA binding) [PMID 14622139]
- DPB2 (located in cytoplasm) [PMID 15282802]
- DPB2 (located in nucleus) [PMID 15282802]
- DPB2 (part of epsilon DNA polymerase complex) [PMID 14673157]